Reaction: UDP-N-acetyl-D-galactosamine + G01977 <=> UDP + G13024
KEGG reaction R07615

Equation
UDP-N-acetyl-D-galactosamine + G01977 <=> UDP + G13024

Enzymes
  (EC 2.4.1.-)

Orthologs
  beta-1,3-N-acetylglucosaminyltransferase 7 (B3GNT7, K09664): human B3GNT7
